Histamine N-methyltransferase (HNMT, UniProt P50135)

Organism: Homo sapiens
EC: 2.1.1.8

Function:
Inactivates histamine by N-methylation. Plays an important role in degrading histamine and in regulating the airway response to histamine.

Reactions catalysed:
S-Adenosylmethionine + Histamine => S-Adenosylhomocysteine + 1-Methylhistamine